Reaction: (1,3)-beta-xylotriose (MNXM1364470) [side 1] + H(+) (MNXM1) [side 1] + ADP (MNXM40333) [side 1] + phosphate (MNXM9) [side 1] = (1,3)-beta-xylotriose (MNXM1364470) [side 2] + ATP (MNXM3) [side 1] + H2O (WATER) [side 1]
Mass and charge balanced. Transport between compartments.

The same reaction in each source database:
- ModelSEED: H2O [inside] + ATP [inside] + (1,3)-beta-xylotriose [outside] = ADP [inside] + Phosphate [inside] + H+ [inside] + (1,3)-beta-xylotriose [inside]

Names: ATP phosphohydrolase (disaccharide-importing); 3.6.3.18-RXN.ce.metaexp.CPD-13291_CPD-13291; oligosaccharide-transporting ATPase
EC numbers: 3.6.3.18 (Transferred entry: 7.5.2.2)
Source identifiers: ModelSEED rxn18515
MetaNetX MNXR174834
